Reaction catalysed:
- 6-phospho-D-gluconate + NAD(+) = D-ribulose 5-phosphate + CO2 + NADH
Rhea reactions: 6-phospho-D-gluconate + NAD(+) = D-ribulose 5-phosphate + CO2 + NADH (RHEA:33023)
Pathways recorded on its proteins:
- Carbohydrate degradation; pentose phosphate pathway (2)

Swiss-Prot proteins (3 in 3 organisms):
- Bacillus subtilis (strain 168): gntZ (P12013)
- Gluconobacter oxydans (strain 621H) (Gluconobacter suboxydans): GOX1705 (G5EBD7)
- Haloferax volcanii (strain ATCC 29605 / DSM 3757 / JCM 8879 / NBRC 14742 / NCIMB 2012 / VKM B-1768 / DS2) (Halobacterium volcanii): gndA (D4GST8)

This is EC 1.1.1.343, phosphogluconate dehydrogenase (NAD(+)-dependent, decarboxylating).
Other names: 6-PGDH
Class: Oxidoreductases (EC 1.-.-.-) > Acting on the CH-OH group of donors (EC 1.1.-.-) > With NAD(+) or NADP(+) as acceptor (EC 1.1.1.-)
Comments:
- Highly specific for NAD(+).
- The enzyme catalyzes both the oxidation and decarboxylation of 6-phospho-D-gluconate.
- In the bacterium Methylobacillus flagellatus the enzyme participates in a formaldehyde oxidation pathway. cf. EC 1.1.1.44.
